One subsystem of Zhuang2011 - Ecoli FBA with membrane economics (BioModels MODEL1105030000), a genome-scale metabolic model of Escherichia coli: 68 reactions and 47 genes.

1. enterobacterial common antigen transferase flippase cytoplasm to periplasm
   Undecaprenyl-diphospho-N-acetylglucosamine-N-acetylmannosaminuronate-N-acetamido-4-6-dideoxy-D-galactose [cytoplasm] → Undecaprenyl-diphospho-N-acetylglucosamine-N-acetylmannosaminuronate-N-acetamido-4-6-dideoxy-D-galactose [periplasm]
   Genes: wzxE

2. enterobacterial common antigen polymerase periplasm
   2 Undecaprenyl-diphospho-N-acetylglucosamine-N-acetylmannosaminuronate-N-acetamido-4-6-dideoxy-D-galactose → enterobacterial-common-antigen-x2-undecaprenyl-diphosphate + H + Undecaprenyl-diphosphate  (periplasm)
   Genes: wzyE and wzzE

3. enterobacterial common antigen polymerase periplasm
   enterobacterial-common-antigen-x2-undecaprenyl-diphosphate + Undecaprenyl-diphospho-N-acetylglucosamine-N-acetylmannosaminuronate-N-acetamido-4-6-dideoxy-D-galactose → enterobacterial-common-antigen-x3-undecaprenyl-diphosphate + H + Undecaprenyl-diphosphate  (periplasm)
   Genes: wzyE and wzzE

4. enterobacterial common antigen polymerase periplasm
   enterobacterial-common-antigen-x3-undecaprenyl-diphosphate + Undecaprenyl-diphospho-N-acetylglucosamine-N-acetylmannosaminuronate-N-acetamido-4-6-dideoxy-D-galactose → enterobacterial-common-antigen-x4-undecaprenyl-diphosphate + H + Undecaprenyl-diphosphate  (periplasm)
   Genes: wzyE and wzzE

5. enterobacterial common antigen x4 O antigen ligase periplasm
   core-oligosaccharide-lipid-A + enterobacterial-common-antigen-x4-undecaprenyl-diphosphate → enterobacterial-common-antigen-x4-core-oligosaccharide-lipid-A + H + Undecaprenyl-diphosphate  (periplasm)
   Genes: waaL

6. enterobacterial common antigen x4 core oligosaccharide lipid A transport periplasm to extracellular
   enterobacterial-common-antigen-x4-core-oligosaccharide-lipid-A [periplasm] → enterobacterial-common-antigen-x4-core-oligosaccharide-lipid-A [extracellular]

7. 3 deoxy D manno octulosonic acid 8 phosphate synthase, EC 2.5.1.55
   D-Arabinose-5-phosphate + H2O + Phosphoenolpyruvate → 3-Deoxy-D-manno-octulosonate-8-phosphate + Phosphate  (cytoplasm)
   Genes: kdsA

8. 3 deoxy manno octulosonate 8 phosphatase, EC 3.1.3.45
   H2O + 3-Deoxy-D-manno-octulosonate-8-phosphate → 3-Deoxy-D-manno-2-octulosonate + Phosphate  (cytoplasm)
   Genes: kdsC

9. 3 deoxy manno octulosonate cytidylyltransferase, EC 2.7.7.38
   CTP + 3-Deoxy-D-manno-2-octulosonate → CMP-3-deoxy-D-manno-octulosonate + Diphosphate  (cytoplasm)
   Genes: kdsB

10. 3 deoxy D manno octulosonic acid transferase, EC 2.4.99.12
   CMP-3-deoxy-D-manno-octulosonate + 2-3-2-3-Tetrakis-beta-hydroxymyristoyl-D-glucosaminyl-1-6-beta-D-glucosamine-1-4-bisphosphate → CMP + H + KDO-lipid-IV-A  (cytoplasm)
   Genes: waaA

11. 3 deoxy D manno octulosonic acid transferase, EC 2.4.99.13
   CMP-3-deoxy-D-manno-octulosonate + KDO-lipid-IV-A → CMP + H + KDO-2-lipid-IV-A  (cytoplasm)
   Genes: waaA

12. Endotoxin Synthesis lauroyl transferase, EC 2.3.1.241
   Dodecanoyl-ACP-n-C120ACP + KDO-2-lipid-IV-A → acyl-carrier-protein + KDO-2-lipid-IV-A-with-laurate  (cytoplasm)
   Genes: lpxL

13. UDP N acetylglucosamine acyltransferase, EC 2.3.1.129
   R-3-Hydroxytetradecanoyl-acyl-carrier-protein + UDP-N-acetyl-D-glucosamine ⇌ acyl-carrier-protein + UDP-3-O-3-hydroxytetradecanoyl-N-acetylglucosamine  (cytoplasm)
   Genes: acpP and lpxA

14. UDP 3 O acetylglucosamine deacetylase, EC 3.5.1.108
   H2O + UDP-3-O-3-hydroxytetradecanoyl-N-acetylglucosamine → Acetate + UDP-3-O-3-hydroxytetradecanoyl-D-glucosamine  (cytoplasm)
   Genes: lpxC

15. UDP 3 O 3 hydroxymyristoyl glucosamine acyltransferase, EC 2.3.1.191
   R-3-Hydroxytetradecanoyl-acyl-carrier-protein + UDP-3-O-3-hydroxytetradecanoyl-D-glucosamine → acyl-carrier-protein + H + UDP-2-3-bis-3-hydroxytetradecanoyl-glucosamine  (cytoplasm)
   Genes: lpxD

16. Lipid A disaccaride synthase, EC 2.4.1.182
   2-3-Bis-3-hydroxytetradecanoyl-beta-D-glucosaminyl-1-phosphate + UDP-2-3-bis-3-hydroxytetradecanoyl-glucosamine → H + Lipid-A-Disaccharide + UDP  (cytoplasm)
   Genes: lpxB

17. Tetraacyldisaccharide 4 kinase, EC 2.7.1.130
   ATP + Lipid-A-Disaccharide → ADP + H + 2-3-2-3-Tetrakis-beta-hydroxymyristoyl-D-glucosaminyl-1-6-beta-D-glucosamine-1-4-bisphosphate  (cytoplasm)
   Genes: lpxK

18. UDP sugar hydrolase, EC 3.6.1.54
   H2O + UDP-2-3-bis-3-hydroxytetradecanoyl-glucosamine → 2 H + 2-3-Bis-3-hydroxytetradecanoyl-beta-D-glucosaminyl-1-phosphate + UMP  (cytoplasm)
   Genes: lpxH

19. Endotoxin Synthesis myristoyl transferase, EC 2.3.1.243
   KDO-2-lipid-IV-A-with-laurate + Myristoyl-ACP-n-C140ACP → acyl-carrier-protein + KDO-2-lipid-A  (cytoplasm)
   Genes: lpxM

20. heptosyltransferase I LPS core synthesis, EC 2.4
   ADP-L-glycero-D-manno-heptose + KDO-2-lipid-A → ADP + H + heptosyl-kdo2-lipidA  (cytoplasm)
   Genes: waaC

21. heptosyltransferase II LPS core synthesis, EC 2
   ADP-L-glycero-D-manno-heptose + heptosyl-kdo2-lipidA → ADP + H + heptosyl-heptosyl-kdo2-lipidA  (cytoplasm)
   Genes: waaF

22. LPS heptose kinase I LPS core synthesis
   ATP + heptosyl-heptosyl-kdo2-lipidA → ADP + H + phospho-heptosyl-heptosyl-kdo2-lipidA  (cytoplasm)
   Genes: waaP

23. heptosyltransferase III LPS core synthesis
   ADP-L-glycero-D-manno-heptose + phospho-heptosyl-heptosyl-kdo2-lipidA → ADP + H + heptosyl-phospho-heptosyl-heptosyl-kdo2-lipidA  (cytoplasm)
   Genes: waaQ

24. LPS heptose kinase II LPS core synthesis
   ATP + heptosyl-phospho-heptosyl-heptosyl-kdo2-lipidA → ADP + H + phospho-heptosyl-phospho-heptosyl-heptosyl-kdo2-lipidA  (cytoplasm)
   Genes: waaY

25. 3 deoxy D manno octulosonic acid transferase III LPS core biosynthesis
   CMP-3-deoxy-D-manno-octulosonate + phospho-heptosyl-phospho-heptosyl-heptosyl-kdo2-lipidA → CMP + H + kdo-phospho-heptosyl-phospho-heptosyl-heptosyl-kdo2-lipidA  (cytoplasm)
   Genes: waaZ

26. rhamnosyltransferase I LPS core biosynthesis
   dTDP-L-rhamnose + kdo-phospho-heptosyl-phospho-heptosyl-heptosyl-kdo2-lipidA → dTDP + H + inner-core-oligosaccharide-lipid-A-E-coli  (cytoplasm)
   Genes: waaS

27. glucosyltransferase I LPS core synthesis
   inner-core-oligosaccharide-lipid-A-E-coli + UDPglucose → glucosyl-inner-core-oligosaccharide-lipid-A + H + UDP  (cytoplasm)
   Genes: waaG

28. galactosyltransferase I LPS core synthesis
   glucosyl-inner-core-oligosaccharide-lipid-A + UDPglucose → galactosyl-glucosyl-inner-core-oligosaccharide-lipid-A + H + UDP  (cytoplasm)
   Genes: waaB

29. glucosyltransferase II LPS core synthesis
   galactosyl-glucosyl-inner-core-oligosaccharide-lipid-A + UDPglucose → glucosyl-galactosyl-glucosyl-inner-core-oligosaccharide-lipid-A + H + UDP  (cytoplasm)
   Genes: waaO

30. glucosyltransferase III LPS core synthesis
   glucosyl-galactosyl-glucosyl-inner-core-oligosaccharide-lipid-A + UDPglucose → glucosyl-glucosyl-galactosyl-glucosyl-inner-core-oligosaccharide-lipid-A + H + UDP  (cytoplasm)
   Genes: waaJ

31. heptosyltransferase IV LPS core synthesis, EC 2.4.1.56
   ADP-L-glycero-D-manno-heptose + glucosyl-glucosyl-galactosyl-glucosyl-inner-core-oligosaccharide-lipid-A → ADP + core-oligosaccharide-lipid-A + H  (cytoplasm)
   Genes: waaU

32. core oligosaccharide lipid A transport via ABC system periplasm
   ATP [cytoplasm] + core-oligosaccharide-lipid-A [cytoplasm] + H2O [cytoplasm] → ADP [cytoplasm] + core-oligosaccharide-lipid-A [periplasm] + H [cytoplasm] + Phosphate [cytoplasm]
   Genes: msbA

33. core oligosaccharide lipid A transport via vector periplasm to extracellular
   core-oligosaccharide-lipid-A [periplasm] → core-oligosaccharide-lipid-A [extracellular]

34. core oligosaccharide lipid Ahexadecanoate transferase n C160  extracellular membrane
   core-oligosaccharide-lipid-A + H + Hexadecanoate-n-C160 → H2O + hepta-acylated-core-oligosaccharide-lipid-A-E-coli  (extracellular)
   Genes: pagP

35. 4 amino 4 deoxy L arabinotransferase LPS lipid A modification periplasmic face of membrane
   core-oligosaccharide-lipid-A + undecaprenyl-phosphate-4-amino-4-deoxy-L-arabinose → 4-Amino-4-deoxy-L-arabinose-modified-core-oligosaccharide-lipid-A + Undecaprenyl-phosphate  (periplasm)
   Genes: arnT

36. arabinose modified core oligosaccharide lipid A transport via vector periplasm to extracellular
   4-Amino-4-deoxy-L-arabinose-modified-core-oligosaccharide-lipid-A [periplasm] → 4-Amino-4-deoxy-L-arabinose-modified-core-oligosaccharide-lipid-A [extracellular]

37. undecaprenyl phosphate transport cytoplasm to periplasm
   Undecaprenyl-phosphate [periplasm] → Undecaprenyl-phosphate [cytoplasm]

38. undecaprenyl phosphate L Ara4FN transferase
   Undecaprenyl-phosphate + uridine-5--diphospho-beta-4-deoxy-4-formamido-L-arabinose → undecaprenyl-phosphate-4-amino-4-formyl-L-arabinose + UDP  (cytoplasm)
   Genes: arnC

39. undecaprenyl phosphate L Ara4FN formylase
   H2O + undecaprenyl-phosphate-4-amino-4-formyl-L-arabinose → Formate + undecaprenyl-phosphate-4-amino-4-deoxy-L-arabinose  (cytoplasm)

40. transport cytoplasm to periplasm
   undecaprenyl-phosphate-4-amino-4-deoxy-L-arabinose [cytoplasm] → undecaprenyl-phosphate-4-amino-4-deoxy-L-arabinose [periplasm]

41. O16 anitgen x4 ligase periplasm
   core-oligosaccharide-lipid-A + O16-antigen-x4-undecaprenyl-diphosphate → H + O16-antigen-x4-core-oligosaccharide-lipid-A + Undecaprenyl-diphosphate  (periplasm)
   Genes: waaL

42. O16 antigen x4 core oligosaccharide lipid A transport periplasm to extracellular
   O16-antigen-x4-core-oligosaccharide-lipid-A [periplasm] → O16-antigen-x4-core-oligosaccharide-lipid-A [extracellular]

43. lipid A transport via ABC system periplasm
   ATP [cytoplasm] + H2O [cytoplasm] + KDO-2-lipid-A [cytoplasm] → ADP [cytoplasm] + H [cytoplasm] + KDO-2-lipid-A [periplasm] + Phosphate [cytoplasm]
   Genes: msbA

44. lipid A transport via vector periplasm to extracellular
   KDO-2-lipid-A [periplasm] → KDO-2-lipid-A [extracellular]

45. Lipid Ahexadecanoate transferase n C160  extracellular membrane
   H + Hexadecanoate-n-C160 + KDO-2-lipid-A → H2O + hepta-acylated-KDO-2-lipid-A  (extracellular)
   Genes: pagP

46. phosphoethanolamine transferase c C161
   KDO-2-lipid-A + phosphatidylethanolamine-dihexadec-9enoyl-n-C161 → 1-2-Diacyl-sn-glycerol-dihexadec-9-enoyl-n-C161 + phosphoethanolamine-KDO-2-lipid-A  (periplasm)
   Genes: eptB

47. phosphoethanolamine lipid A transport via vector periplasm to extracellular
   phosphoethanolamine-KDO-2-lipid-A [periplasm] → phosphoethanolamine-KDO-2-lipid-A [extracellular]

48. phosphoethanolamine transferase c C161
   KDO-2-lipid-A + phosphatidylethanolamine-dioctadec-11-enoyl-n-C181 → 1-2-Diacyl-sn-glycerol-dioctadec-11-enoyl-n-C181 + phosphoethanolamine-KDO-2-lipid-A  (periplasm)
   Genes: eptB

49. Endotoxin Synthesis palmitoleoyl ACP
   cis-hexadec-9-enoyl-acyl-carrier-protein-n-C161 + KDO-2-lipid-IV-A → acyl-carrier-protein + KDO-2-lipid-IV-A-with-palmitoleoyl  (cytoplasm)
   Genes: lpxP

50. Endotoxin Synthesis myristoyl transferase
   KDO-2-lipid-IV-A-with-palmitoleoyl + Myristoyl-ACP-n-C140ACP → acyl-carrier-protein + cold-adapted-KDO-2-lipid-A  (cytoplasm)
   Genes: lpxM

51. lipid cold A transport via ABC system periplasm
   ATP [cytoplasm] + H2O [cytoplasm] + cold-adapted-KDO-2-lipid-A [cytoplasm] → ADP [cytoplasm] + H [cytoplasm] + cold-adapted-KDO-2-lipid-A [periplasm] + Phosphate [cytoplasm]
   Genes: msbA

52. cold lipid A transport via vector periplasm to extracellular
   cold-adapted-KDO-2-lipid-A [periplasm] → cold-adapted-KDO-2-lipid-A [extracellular]

53. rhamanosyl N acetylglucosamyl undecaprenyl diphosphate O acetyltransferase LPS O16 antigen biosynthesis
   Acetyl-CoA + rhamanosyl-N-acetylglucosamyl-undecaprenyl-diphosphate → O-acetyl-rhamanosyl-N-acetylglucosamyl-undecaprenyl-diphosphate + Coenzyme-A  (cytoplasm)
   Genes: wbbJ

54. glucosyltransferase I LPS O16 antigen biosynthesis
   O-acetyl-rhamanosyl-N-acetylglucosamyl-undecaprenyl-diphosphate + UDPglucose → glucosyl-O-acetyl-rhamanosyl-N-acetylglucosamyl-undecaprenyl-diphosphate + H + UDP  (cytoplasm)
   Genes: wbbK

55. galactofuranosyltransferase LPS O16 antigen biosynthesis
   glucosyl-O-acetyl-rhamanosyl-N-acetylglucosamyl-undecaprenyl-diphosphate + UDP-D-galacto-1-4-furanose → galactofuranosyl-glucosyl-O-acetyl-rhamanosyl-N-acetylglucosamyl-undecaprenyl-diphosphate + H + UDP  (cytoplasm)
   Genes: wbbI

56. glucosyltransferase II LPS O16 antigen biosynthesis
   galactofuranosyl-glucosyl-O-acetyl-rhamanosyl-N-acetylglucosamyl-undecaprenyl-diphosphate + UDPglucose → H + O16-antigen-undecaprenyl-diphosphate + UDP  (cytoplasm)

57. O16 antigen flippase cytoplasm to periplasm
   O16-antigen-undecaprenyl-diphosphate [cytoplasm] → O16-antigen-undecaprenyl-diphosphate [periplasm]
   Genes: rfbX

58. O16 antigen polymerase periplasm
   2 O16-antigen-undecaprenyl-diphosphate → H + O16-antigen-x2-undecaprenyl-diphosphate + Undecaprenyl-diphosphate  (periplasm)
   Genes: wbbH and wzzB

59. O16 antigen polymerase periplasm
   O16-antigen-x2-undecaprenyl-diphosphate + O16-antigen-undecaprenyl-diphosphate → H + O16-antigen-x3-undecaprenyl-diphosphate + Undecaprenyl-diphosphate  (periplasm)
   Genes: wbbH and wzzB

60. O16 antigen polymerase periplasm
   O16-antigen-x3-undecaprenyl-diphosphate + O16-antigen-undecaprenyl-diphosphate → H + O16-antigen-x4-undecaprenyl-diphosphate + Undecaprenyl-diphosphate  (periplasm)
   Genes: wbbH and wzzB

61. sedoheptulose 7 phosphate isomerase, EC 5.3.1.28
   Sedoheptulose-7-phosphate → D-Glycero-D-manno-heptose-7-phosphate  (cytoplasm)
   Genes: gmhA

62. D glycero D manno heptose 7 phosphate kinase
   ATP + D-Glycero-D-manno-heptose-7-phosphate → ADP + D-Glycero-D-manno-heptose-1-7-bisphosphate + H  (cytoplasm)
   Genes: hldE

63. D glycero D manno heptose 1 7 bisphosphate phosphatase
   D-Glycero-D-manno-heptose-1-7-bisphosphate + H2O → D-Glycero-D-manno-heptose-1-phosphate + Phosphate  (cytoplasm)
   Genes: gmhB

64. D glycero D manno hepose 1 phosphate adenyltransferase, EC 2.7.7.70
   ATP + D-Glycero-D-manno-heptose-1-phosphate + H → ADP-D-glycero-D-manno-heptose + Diphosphate  (cytoplasm)
   Genes: hldE

65. ADP D glycero D manno heptose epimerase, EC 5.1.3.20
   ADP-D-glycero-D-manno-heptose → ADP-L-glycero-D-manno-heptose  (cytoplasm)
   Genes: rfaD

66. UDP glucuronate C 4  decarboxylase, EC 1.1.1.305
   Nicotinamide-adenine-dinucleotide + UDP-D-glucuronate → CO2 + Nicotinamide-adenine-dinucleotide--reduced + UDP-4-keto-pyranose  (cytoplasm)
   Genes: arnA

67. UDP 4  ketopentoseUDP 4 amino 4 deoxy L arabinose aminotransferase, EC 2.6.1.87
   L-Glutamate + UDP-4-keto-pyranose ⇌ 2-Oxoglutarate + uridine-5--diphospho-beta-4-deoxy-4-amino-L-arabinose  (cytoplasm)
   Genes: arnB

68. UDP L Ara4N formyltransferase, EC 2.1.2.13
   10-Formyltetrahydrofolate + uridine-5--diphospho-beta-4-deoxy-4-amino-L-arabinose → H + 5-6-7-8-Tetrahydrofolate + uridine-5--diphospho-beta-4-deoxy-4-formamido-L-arabinose  (cytoplasm)
   Genes: arnA

Genes: rfaD, msbA, waaL, wzyE, wzzE, wzxE, lpxL, lpxM, lpxP, waaB, waaG, waaO, waaJ, hldE, gmhB, waaP, waaY, waaC, waaF, waaQ, waaU, kdsB, kdsC, kdsA, arnT, pagP, lpxB, waaA, waaZ, wbbH, wzzB, wbbJ, rfbX, wbbI, wbbK, eptB, waaS, gmhA, lpxK, lpxD, acpP, lpxA, arnA, arnB, lpxC, arnC, lpxH

Subsystem: Lipopolysaccharide Biosynthesis Recycling